RHEA:42244: propanoyl-CoA + malonyl-[ACP] + H(+) = 3-oxopentanoyl-[ACP] + CO2 + CoA

Participants:
- propanoyl-CoA [propionyl-CoA(4−)]: CHEBI:57392; formula C24H36N7O17P3S, charge -4; SMILES CCC(=O)SCCNC(=O)CCNC(=O)[C@H](O)C(C)(C)COP(=O)([O-])OP(=O)([O-])OC[C@H]1O[C@@H](n2cnc3c(N)ncnc32)[C@H](O)[C@@H]1OP(=O)([O-])[O-]
- malonyl-[ACP]: GENERIC:9623; reactive part O-(S-malonylpantetheine-4'-phosphoryl)-L-serine residue (CHEBI:78449)
- H(+) [hydron]: CHEBI:15378; formula H, charge 1; SMILES [H+]
- 3-oxopentanoyl-[ACP]: GENERIC:9939; reactive part 3-oxopentanoyl-pantetheine-4-phosphorylserine residue (CHEBI:78818)
- CO2 [carbon dioxide]: CHEBI:16526; formula CO2, charge 0; SMILES O=C=O
- CoA [coenzyme A(4−)]: CHEBI:57287; formula C21H32N7O16P3S, charge -4; SMILES CC(C)(COP(=O)([O-])OP(=O)([O-])OC[C@H]1O[C@@H](n2cnc3c(N)ncnc32)[C@H](O)[C@@H]1OP(=O)([O-])[O-])[C@@H](O)C(=O)NCCC(=O)NCCS
Reaction SMILES (left to right): *N[C@@H](COP(=O)([O-])OCC(C)(C)[C@@H](O)C(=O)NCCC(=O)NCCSC(=O)CC(=O)[O-])C(*)=O.CCC(=O)SCCNC(=O)CCNC(=O)[C@H](O)C(C)(C)COP(=O)([O-])OP(=O)([O-])OC[C@H]1O[C@@H](N2C=NC3=C2N=CN=C3N)[C@H](O)[C@@H]1OP(=O)([O-])[O-].[H+]>>*N[C@@H](COP(=O)([O-])OCC(C)(C)[C@@H](O)C(=O)NCCC(=O)NCCSC(=O)CC(=O)CC)C(*)=O.O=C=O.CC(C)(COP(=O)([O-])OP(=O)([O-])OC[C@H]1O[C@@H](N2C=NC3=C2N=CN=C3N)[C@H](O)[C@@H]1OP(=O)([O-])[O-])[C@@H](O)C(=O)NCCC(=O)NCCS
Status: approved, chemically balanced.

Enzymes curated in Swiss-Prot (4 proteins, 3 organisms):
- Bacillus subtilis (strain 168): fabHB, Beta-ketoacyl-[acyl-carrier-protein] synthase III 2 (O07600; physiological direction left-to-right; experimental; PMID:10629181); fabHA, Beta-ketoacyl-[acyl-carrier-protein] synthase III 1 (O34746; physiological direction left-to-right; experimental; PMID:10629181)
- Escherichia coli (strain K12): fabH, Beta-ketoacyl-[acyl-carrier-protein] synthase III (P0A6R0; physiological direction left-to-right; experimental; PMID:10629181, PMID:8631920)
- Streptomyces lividans: fabH, Beta-ketoacyl-[acyl-carrier-protein] synthase III (Q9F6D4; physiological direction left-to-right; experimental; PMID:11732905)

Literature: PMID:10629181
